Pathway: (S)-3-hydroxy-3-methylglutaryl-CoA degradation
Organism: Pongo abelii (Sumatran orangutan) (Pongo pygmaeus abelii)

Class: Metabolic intermediate metabolism

Sub-pathway: acetoacetate from (S)-3-hydroxy-3-methylglutaryl-CoA
Step 1 of 1: Hydroxymethylglutaryl-CoA lyase, mitochondrial, gene HMGCL, UniProt Q5R9E1, EC 4.1.3.4
  (3S)-3-hydroxy-3-methylglutaryl-CoA = acetoacetate + acetyl-CoA [RHEA:24404]
  Location: Mitochondrion matrix. Peroxisome
